Pathway figure: The Lrp5-dependent regulation of bone formation through inhibition of tph1 expression and 5-HT synthesis in enterochromaffin cells
Paper: Update in Serotonin and Bone. Michael Bliziotes. J Clin Endocrinol Metab. 2010 Sep;95(9):4124-4132. PMC2936065, F2
Automatic matches of the figure's words to Homo sapiens gene names (unchecked): HTR1B, LRP5, TPH1

Caption: Model of the Lrp5-dependent regulation of bone formation through inhibition of tph1 expression and 5-HT synthesis in enterochromaffin cells. 5-HT binds to Htr1b in osteoblasts and inhibits cyclic AMP response element binding protein (Creb) expression and function, resulting in reduced osteoblast proliferation. Lrp5 favors bone formation and bone mass accrual through this pathway. [Reprinted from V. K. Yadav et al.: Cell 135:825–837, 2008 (), with permission from Elsevier.]
